Reaction: H(+) [side 1] + ADP [side 1] + raocyclamide A [side 1] + phosphate [side 1] = ATP [side 1] + raocyclamide A [side 2] + H2O [side 1]
Mass and charge balanced. Transport between compartments.
Compounds:
- H(+) (MNXM1; mnx:PROTON), H, charge 1, SMILES [H+]
- ADP (MNXM40333; chebi:456216), C10H12N5O10P2, charge -3, SMILES NC1=NC=NC2=C1N=CN2[C@@H]1O[C@H](COP(=O)([O-])OP(=O)([O-])[O-])[C@@H](O)[C@H]1O
- raocyclamide A (MNXM80606; metacycM:CPD-10398), C27H30N6O5S, charge 0, SMILES CC[C@H](C)[C@@H]1NC(=O)C2=COC(=N2)[C@H](C)NC(=O)[C@H]2COC(=N2)[C@@H](CC2=CC=CC=C2)NC(=O)C2=CSC1=N2
- phosphate (MNXM9; chebi:43474), HO4P, charge -2, SMILES [H]OP(=O)([O-])[O-]
- ATP (MNXM3; chebi:30616), C10H12N5O13P3, charge -4, SMILES NC1=NC=NC2=C1N=CN2[C@@H]1O[C@H](COP(=O)([O-])OP(=O)([O-])OP(=O)([O-])[O-])[C@@H](O)[C@H]1O
- H2O (WATER; mnx:WATER), H2O, charge 0, SMILES [H]O[H]

The same reaction in each source database:
- ModelSEED: H2O [inside] + ATP [inside] + raocyclamide A [outside] = ADP [inside] + Phosphate [inside] + H+ [inside] + raocyclamide A [inside]

Names: oligopeptide-transporting ATPase; 3.6.3.23-RXN.ce.metaexp.CPD-10398_CPD-10398; ATP phosphohydrolase (oligopeptide-importing); oligopeptide permease
EC numbers: 3.6.3.23 (Transferred entry: 7.4.2.6)
Source identifiers: ModelSEED rxn18619
MetaNetX MNXR174932
